Ortholog: C-C motif chemokine 28
KEGG ortholog K05513
Symbol: CCL28

[Pathways]
Cytokine-cytokine receptor interaction (map04060)
Viral protein interaction with cytokine and cytokine receptor (map04061)
Chemokine signaling pathway (map04062)
Intestinal immune network for IgA production (map04672)

[Functional classification]
KEGG Orthology (KO) > Brite Hierarchies > Protein families: signaling and cellular processes > Cytokines and neuropeptides
Cytokines and neuropeptides > Cytokines > Chemokines

[Genes in model organisms]
Homo sapiens (human): CCL28
Mus musculus (house mouse): Ccl28
Rattus norvegicus (rat): Ccl28
Danio rerio (zebrafish): ccl27a, ccl27b

[References]
Wang W et al. Identification of a novel chemokine (CCL28), which binds CCR10 (GPR2). J Biol Chem 275:22313-23 (2000) doi:10.1074/jbc.M001461200
